Reaction catalysed:
- isovitexin + UDP-alpha-D-glucose = isovitexin 2''-O-beta-D-glucoside + UDP + H(+)
Rhea reactions: isovitexin + UDP-alpha-D-glucose = isovitexin 2''-O-beta-D-glucoside + UDP + H(+) (RHEA:19529)

This is EC 2.4.1.106, isovitexin beta-glucosyltransferase.
Class: Transferases (EC 2.-.-.-) > Glycosyltransferases (EC 2.4.-.-) > Hexosyltransferases (EC 2.4.1.-)
Comments:
- Isovitexin is a flavonoid from petals of Silene alba.
